Mycotoxin biosynthesis in Epichloe festucae var. lolii (Neotyphodium lolii) (Acremonium lolii)

Class: Mycotoxin biosynthesis

Member: Terpene cyclase ltmB, gene ltmB, UniProt Q15FB1, EC 4.2.3.-
  Location: Membrane; Multi-pass membrane protein
  Function: Terpene cyclase; part of the gene cluster that mediates the biosynthesis of lolitrems, indole-diterpene mycotoxins that are potent tremorgens in mammals, and are synthesized by clavicipitaceous fungal endophytes in association with their grass hosts (PubMed:15991026, PubMed:16765617). Within the pathway, ltmB catalyzes the cyclization of 13,14-epoxy-3-GGI to produce the emindole SB intermediate (By similarity). The geranylgeranyl diphosphate (GGPP) synthase ltmG is proposed to catalyze the first step in lolitrem biosynthesis. LtmG catalyzes a series of iterative condensations of isopentenyl diphosphate (IPP) with dimethylallyl diphosphate (DMAPP), geranyl diphosphate (GPP), and farnesyl diphosphate (FPP), to form GGPP. Condensation of indole-3-glycerol phosphate with GGPP by the prenyltransferase idtC then forms 3-geranylgeranylindole (3-GGI). The FAD-dependent monooxygenase ltmM performs epoxidation of 3-GGI to yield 13,14-epoxy-3-GGI. The terpene cyclase ltmB then produces emindole SB via cyclization of 13,14-epoxy-3-GGI which is further epoxidated by ltmM to yield 30,40-epoxyemindole SB. The terpene cyclase ltmS then catalyzes tetrahydropyran (THP) ring formation to form paspaline. The cytochrome P450 monooxygenases ltmQ and ltmP can sequentially oxidize paspaline to terpendole E and terpendole F. Alternatively, ltmP converts paspaline to an intermediate which is oxidized by ltmQ to terpendole F. LtmF, ltmK, ltmE and ltmJ appear to be unique to the epichloe endophytes. The prenyltransferase ltmF is involved in the 27-hydroxyl-O-prenylation. The cytochrome P450 monooxygenase ltmK is required for the oxidative acetal ring formation. The multi-functional prenyltransferase ltmE is required for C20- and C21-prenylations of the indole ring of paspalanes and acts together with the cytochrome P450 monooxygenase ltmJ to yield lolitremanes by multiple oxidations and ring closures. The stereoisomer pairs of lolitriol and lolitrem N or lolitrem B and lolitrem F may be attributed to variations in the way in which ring closure can occur under the action of ltmJ. While the major product of this pathway is lolitrem B, the prenyl transferases and cytochrome P450 monooxygenases identified in this pathway have a remarkable versatility in their regio- and stereo-specificities to generate a diverse range of metabolites that are products of a metabolic grid rather than a linear pathway (Probable).
  Evidence for the pathway: curator inference (PMID:16765617)
Member: Prenyltransferase ltmC, gene ltmC, UniProt Q15FB2, EC 2.5.1.-
  Cofactors: Mg(2+)
  Function: Prenyltransferase; part of the gene cluster that mediates the biosynthesis of lolitrems, indole-diterpene mycotoxins that are potent tremorgens in mammals, and are synthesized by clavicipitaceous fungal endophytes in association with their grass hosts (PubMed:15991026, PubMed:16765617). Within the pathway, ltmC is responsible of the condensation of indole-3-glycerol phosphate with geranylgeranyl diphosphate (GGPP) to produce 3-geranylgeranylindole (3-GGI) (PubMed:16765617). The geranylgeranyl diphosphate (GGPP) synthase ltmG is proposed to catalyze the first step in lolitrem biosynthesis. LtmG catalyzes a series of iterative condensations of isopentenyl diphosphate (IPP) with dimethylallyl diphosphate (DMAPP), geranyl diphosphate (GPP), and farnesyl diphosphate (FPP), to form GGPP. Condensation of indole-3-glycerol phosphate with GGPP by the prenyltransferase idtC then forms 3-geranylgeranylindole (3-GGI). The FAD-dependent monooxygenase ltmM performs epoxidation of 3-GGI to yield 13,14-epoxy-3-GGI. The terpene cyclase ltmB then produces emindole SB via cyclization of 13,14-epoxy-3-GGI which is further epoxidated by ltmM to yield 30,40-epoxyemindole SB. The terpene cyclase ltmS then catalyzes tetrahydropyran (THP) ring formation to form paspaline. The cytochrome P450 monooxygenases ltmQ and ltmP can sequentially oxidize paspaline to terpendole E and terpendole F. Alternatively, ltmP converts paspaline to an intermediate which is oxidized by ltmQ to terpendole F. LtmF, ltmK, ltmE and ltmJ appear to be unique to the epichloe endophytes. The prenyltransferase ltmF is involved in the 27-hydroxyl-O-prenylation. The cytochrome P450 monooxygenase ltmK is required for the oxidative acetal ring formation. The multi-functional prenyltransferase ltmE is required for C20- and C21-prenylations of the indole ring of paspalanes and acts together with the cytochrome P450 monooxygenase ltmJ to yield lolitremanes by multiple oxidations and ring closures. The stereoisomer pairs of lolitriol and lolitrem N or lolitrem B and lolitrem F may be attributed to variations in the way in which ring closure can occur under the action of ltmJ. While the major product of this pathway is lolitrem B, the prenyl transferases and cytochrome P450 monooxygenases identified in this pathway have a remarkable versatility in their regio- and stereo-specificities to generate a diverse range of metabolites that are products of a metabolic grid rather than a linear pathway (Probable).
  Evidence for the pathway: experimental (PMID:16765617)
Member: Multifunctional prenyltransferase ltmE, gene ltmE, UniProt Q15FB7, EC 2.5.1.-
  Cofactors: Mg(2+)
  Function: Multifunctional prenyltransferase; part of the gene cluster that mediates the biosynthesis of lolitrems, indole-diterpene mycotoxins that are potent tremorgens in mammals, and are synthesized by clavicipitaceous fungal endophytes in association with their grass hosts (PubMed:15991026, PubMed:16765617, PubMed:22750140). The ltmE PT2 domain catalyzes the C20- and C21-prenylations of the indole ring of paspalanes, whereas the ltmE PT1 domain emerges as an extra domain, the function of which remains unclear. One possibility is that ltmE(PT1) might be involved in the formation of the A/B rings of lolitrems (PubMed:29718548). The geranylgeranyl diphosphate (GGPP) synthase ltmG is proposed to catalyze the first step in lolitrem biosynthesis. LtmG catalyzes a series of iterative condensations of isopentenyl diphosphate (IPP) with dimethylallyl diphosphate (DMAPP), geranyl diphosphate (GPP), and farnesyl diphosphate (FPP), to form GGPP. Condensation of indole-3-glycerol phosphate with GGPP by the prenyltransferase idtC then forms 3-geranylgeranylindole (3-GGI). The FAD-dependent monooxygenase ltmM performs epoxidation of 3-GGI to yield 13,14-epoxy-3-GGI. The terpene cyclase ltmB then produces emindole SB via cyclization of 13,14-epoxy-3-GGI which is further epoxidated by ltmM to yield 30,40-epoxyemindole SB. The terpene cyclase ltmS then catalyzes tetrahydropyran (THP) ring formation to form paspaline. The cytochrome P450 monooxygenases ltmQ and ltmP can sequentially oxidize paspaline to terpendole E and terpendole F. Alternatively, ltmP converts paspaline to an intermediate which is oxidized by ltmQ to terpendole F. LtmF, ltmK, ltmE and ltmJ appear to be unique to the epichloe endophytes. The prenyltransferase ltmF is involved in the 27-hydroxyl-O-prenylation. The cytochrome P450 monooxygenase ltmK is required for the oxidative acetal ring formation. The multi-functional prenyltransferase ltmE is required for C20- and C21-prenylations of the indole ring of paspalanes and acts together with the cytochrome P450 monooxygenase ltmJ to yield lolitremanes by multiple oxidations and ring closures. The stereoisomer pairs of lolitriol and lolitrem N or lolitrem B and lolitrem F may be attributed to variations in the way in which ring closure can occur under the action of ltmJ. While the major product of this pathway is lolitrem B, the prenyl transferases and cytochrome P450 monooxygenases identified in this pathway have a remarkable versatility in their regio- and stereo-specificities to generate a diverse range of metabolites that are products of a metabolic grid rather than a linear pathway (Probable).
  Evidence for the pathway: experimental (PMID:22750140, PMID:29718548)
Member: Indole diterpene prenyltransferase ltmF, gene ltmF, UniProt Q15FB3, EC 2.5.1.-
  Function: Indole diterpene prenyltransferase; part of the gene cluster that mediates the biosynthesis of lolitrems, indole-diterpene mycotoxins that are potent tremorgens in mammals, and are synthesized by clavicipitaceous fungal endophytes in association with their grass hosts (PubMed:15991026, PubMed:16765617, PubMed:22750140). LtmF appears to be unique to the epichloe endophytes and is involved in the 27-hydroxyl-O-prenylation (PubMed:22750140). The geranylgeranyl diphosphate (GGPP) synthase ltmG is proposed to catalyze the first step in lolitrem biosynthesis. LtmG catalyzes a series of iterative condensations of isopentenyl diphosphate (IPP) with dimethylallyl diphosphate (DMAPP), geranyl diphosphate (GPP), and farnesyl diphosphate (FPP), to form GGPP. Condensation of indole-3-glycerol phosphate with GGPP by the prenyltransferase idtC then forms 3-geranylgeranylindole (3-GGI). The FAD-dependent monooxygenase ltmM performs epoxidation of 3-GGI to yield 13,14-epoxy-3-GGI. The terpene cyclase ltmB then produces emindole SB via cyclization of 13,14-epoxy-3-GGI which is further epoxidated by ltmM to yield 30,40-epoxyemindole SB. The terpene cyclase ltmS then catalyzes tetrahydropyran (THP) ring formation to form paspaline. The cytochrome P450 monooxygenases ltmQ and ltmP can sequentially oxidize paspaline to terpendole E and terpendole F. Alternatively, ltmP converts paspaline to an intermediate which is oxidized by ltmQ to terpendole F. LtmF, ltmK, ltmE and ltmJ appear to be unique to the epichloe endophytes. The prenyltransferase ltmF is involved in the 27-hydroxyl-O-prenylation. The cytochrome P450 monooxygenase ltmK is required for the oxidative acetal ring formation. The multi-functional prenyltransferase ltmE is required for C20- and C21-prenylations of the indole ring of paspalanes and acts together with the cytochrome P450 monooxygenase ltmJ to yield lolitremanes by multiple oxidations and ring closures. The stereoisomer pairs of lolitriol and lolitrem N or lolitrem B and lolitrem F may be attributed to variations in the way in which ring closure can occur under the action of ltmJ. While the major product of this pathway is lolitrem B, the prenyl transferases and cytochrome P450 monooxygenases identified in this pathway have a remarkable versatility in their regio- and stereo-specificities to generate a diverse range of metabolites that are products of a metabolic grid rather than a linear pathway (Probable).
  Evidence for the pathway: experimental (PMID:22750140)
Member: Geranylgeranyl pyrophosphate synthase ltmG, gene ltmG, UniProt Q56RZ7, EC 2.5.1.-, 2.5.1.1, 2.5.1.29, 2.5.1.10
  isopentenyl diphosphate + dimethylallyl diphosphate = (2E)-geranyl diphosphate + diphosphate [RHEA:22408]
  isopentenyl diphosphate + (2E)-geranyl diphosphate = (2E,6E)-farnesyl diphosphate + diphosphate [RHEA:19361]
  isopentenyl diphosphate + (2E,6E)-farnesyl diphosphate = (2E,6E,10E)-geranylgeranyl diphosphate + diphosphate [RHEA:17653]
  Cofactors: Mg(2+)
  Evidence for the pathway: curator inference (PMID:15991026)
Member: Cytochrome P450 monooxygenase ltmJ, gene ltmJ, UniProt Q15FB6, EC 1.-.-.-
  Cofactors: heme
  Location: Membrane; Single-pass membrane protein
  Function: Cytochrome P450 monooxygenase; part of the gene clusters that mediates the biosynthesis of lolitrems, indole-diterpene mycotoxins that are potent tremorgens in mammals, and are synthesized by clavicipitaceous fungal endophytes in association with their grass hosts (PubMed:15991026, PubMed:16765617, PubMed:22750140, PubMed:32677206). LtmJ catalyzes multistep oxidation to furnish the lolitrem core with the characteristic A/B rings (PubMed:22750140, PubMed:32677206). LtmJ appears to be unique to the epichloe endophytes and acts together with the multifunctional prenyltransferase ltmE to yield lolitremanes by multiple oxidations and ring closures (PubMed:22750140, PubMed:32677206). The stereoisomer pairs of lolitriol and lolitrem N or lolitrem B and lolitrem F may be attributed to variations in the way in which ring closure can occur under the action of ltmJ (PubMed:22750140). The geranylgeranyl diphosphate (GGPP) synthase ltmG is proposed to catalyze the first step in lolitrem biosynthesis. LtmG catalyzes a series of iterative condensations of isopentenyl diphosphate (IPP) with dimethylallyl diphosphate (DMAPP), geranyl diphosphate (GPP), and farnesyl diphosphate (FPP), to form GGPP. Condensation of indole-3-glycerol phosphate with GGPP by the prenyltransferase idtC then forms 3-geranylgeranylindole (3-GGI). The FAD-dependent monooxygenase ltmM performs epoxidation of 3-GGI to yield 13,14-epoxy-3-GGI. The terpene cyclase ltmB then produces emindole SB via cyclization of 13,14-epoxy-3-GGI which is further epoxidated by ltmM to yield 30,40-epoxyemindole SB. The terpene cyclase ltmS then catalyzes tetrahydropyran (THP) ring formation to form paspaline. The cytochrome P450 monooxygenases ltmQ and ltmP can sequentially oxidize paspaline to terpendole E and terpendole F. Alternatively, ltmP converts paspaline to an intermediate which is oxidized by ltmQ to terpendole F. LtmF, ltmK, ltmE and ltmJ appear to be unique to the epichloe endophytes. The prenyltransferase ltmF is involved in the 27-hydroxyl-O-prenylation. The cytochrome P450 monooxygenase ltmK is required for the oxidative acetal ring formation. The multi-functional prenyltransferase ltmE is required for C20- and C21-prenylations of the indole ring of paspalanes and acts together with the cytochrome P450 monooxygenase ltmJ to yield lolitremanes by multiple oxidations and ring closures. The stereoisomer pairs of lolitriol and lolitrem N or lolitrem B and lolitrem F may be attributed to variations in the way in which ring closure can occur under the action of ltmJ. While the major product of this pathway is lolitrem B, the prenyl transferases and cytochrome P450 monooxygenases identified in this pathway have a remarkable versatility in their regio- and stereo-specificities to generate a diverse range of metabolites that are products of a metabolic grid rather than a linear pathway (Probable).
  Evidence for the pathway: experimental (PMID:22750140, PMID:32677206)
Member: Cytochrome P450 monooxygenase ltmK, gene ltmK, UniProt Q56RZ5, EC 1.-.-.-
  Cofactors: heme
  Location: Membrane; Single-pass membrane protein
  Function: Cytochrome P450 monooxygenase; part of the gene clusters that mediates the biosynthesis of lolitrems, indole-diterpene mycotoxins that are potent tremorgens in mammals, and are synthesized by clavicipitaceous fungal endophytes in association with their grass hosts (PubMed:15991026, PubMed:16765617, PubMed:22750140). LtmK appears to be unique to the epichloe endophytes and is required for the oxidative acetal ring formation (PubMed:22750140). The geranylgeranyl diphosphate (GGPP) synthase ltmG is proposed to catalyze the first step in lolitrem biosynthesis. LtmG catalyzes a series of iterative condensations of isopentenyl diphosphate (IPP) with dimethylallyl diphosphate (DMAPP), geranyl diphosphate (GPP), and farnesyl diphosphate (FPP), to form GGPP. Condensation of indole-3-glycerol phosphate with GGPP by the prenyltransferase idtC then forms 3-geranylgeranylindole (3-GGI). The FAD-dependent monooxygenase ltmM performs epoxidation of 3-GGI to yield 13,14-epoxy-3-GGI. The terpene cyclase ltmB then produces emindole SB via cyclization of 13,14-epoxy-3-GGI which is further epoxidated by ltmM to yield 30,40-epoxyemindole SB. The terpene cyclase ltmS then catalyzes tetrahydropyran (THP) ring formation to form paspaline. The cytochrome P450 monooxygenases ltmQ and ltmP can sequentially oxidize paspaline to terpendole E and terpendole F. Alternatively, ltmP converts paspaline to an intermediate which is oxidized by ltmQ to terpendole F. LtmF, ltmK, ltmE and ltmJ appear to be unique to the epichloe endophytes. The prenyltransferase ltmF is involved in the 27-hydroxyl-O-prenylation. The cytochrome P450 monooxygenase ltmK is required for the oxidative acetal ring formation. The multi-functional prenyltransferase ltmE is required for C20- and C21-prenylations of the indole ring of paspalanes and acts together with the cytochrome P450 monooxygenase ltmJ to yield lolitremanes by multiple oxidations and ring closures. The stereoisomer pairs of lolitriol and lolitrem N or lolitrem B and lolitrem F may be attributed to variations in the way in which ring closure can occur under the action of ltmJ. While the major product of this pathway is lolitrem B, the prenyl transferases and cytochrome P450 monooxygenases identified in this pathway have a remarkable versatility in their regio- and stereo-specificities to generate a diverse range of metabolites that are products of a metabolic grid rather than a linear pathway (Probable).
  Evidence for the pathway: experimental (PMID:22750140)
Member: FAD-dependent monooxygenase ltmM, gene ltmM, UniProt Q56RZ6, EC 1.-.-.-
  Cofactors: FAD
  Location: Membrane; Multi-pass membrane protein
  Function: FAD-dependent monooxygenase; part of the gene cluster that mediates the biosynthesis of lolitrems, indole-diterpene mycotoxins that are potent tremorgens in mammals, and are synthesized by clavicipitaceous fungal endophytes in association with their grass hosts (PubMed:15991026, PubMed:16765617). Within the pathway, ltmM catalyzes two epodixation steps, the first one converting 3-geranylgeranylindole (3-GGI) into 13,14-epoxy-3-GGI and the second one converting emindole SB into 30,40-epoxyemindole SB (PubMed:16765617). The geranylgeranyl diphosphate (GGPP) synthase ltmG is proposed to catalyze the first step in lolitrem biosynthesis. LtmG catalyzes a series of iterative condensations of isopentenyl diphosphate (IPP) with dimethylallyl diphosphate (DMAPP), geranyl diphosphate (GPP), and farnesyl diphosphate (FPP), to form GGPP. Condensation of indole-3-glycerol phosphate with GGPP by the prenyltransferase idtC then forms 3-geranylgeranylindole (3-GGI). The FAD-dependent monooxygenase ltmM performs epoxidation of 3-GGI to yield 13,14-epoxy-3-GGI. The terpene cyclase ltmB then produces emindole SB via cyclization of 13,14-epoxy-3-GGI which is further epoxidated by ltmM to yield 30,40-epoxyemindole SB. The terpene cyclase ltmS then catalyzes tetrahydropyran (THP) ring formation to form paspaline. The cytochrome P450 monooxygenases ltmQ and ltmP can sequentially oxidize paspaline to terpendole E and terpendole F. Alternatively, ltmP converts paspaline to an intermediate which is oxidized by ltmQ to terpendole F. LtmF, ltmK, ltmE and ltmJ appear to be unique to the epichloe endophytes. The prenyltransferase ltmF is involved in the 27-hydroxyl-O-prenylation. The cytochrome P450 monooxygenase ltmK is required for the oxidative acetal ring formation. The multi-functional prenyltransferase ltmE is required for C20- and C21-prenylations of the indole ring of paspalanes and acts together with the cytochrome P450 monooxygenase ltmJ to yield lolitremanes by multiple oxidations and ring closures. The stereoisomer pairs of lolitriol and lolitrem N or lolitrem B and lolitrem F may be attributed to variations in the way in which ring closure can occur under the action of ltmJ. While the major product of this pathway is lolitrem B, the prenyl transferases and cytochrome P450 monooxygenases identified in this pathway have a remarkable versatility in their regio- and stereo-specificities to generate a diverse range of metabolites that are products of a metabolic grid rather than a linear pathway (Probable).
  Evidence for the pathway: experimental (PMID:15991026, PMID:16765617)
Member: Cytochrome P450 monooxygenase ltmP, gene ltmP, UniProt Q15FB5, EC 1.-.-.-
  Cofactors: heme
  Function: Cytochrome P450 monooxygenase; part of the gene clusters that mediates the biosynthesis of lolitrems, indole-diterpene mycotoxins that are potent tremorgens in mammals, and are synthesized by clavicipitaceous fungal endophytes in association with their grass hosts (PubMed:15991026, PubMed:16765617, PubMed:22750140). Within the pathway, the cytochrome P450 monooxygenases ltmQ and ltmP can sequentially oxidize paspaline to terpendole E and terpendole F. Alternatively, ltmP converts paspaline to an intermediate which is oxidized by ltmQ to terpendole F (PubMed:22750140). The geranylgeranyl diphosphate (GGPP) synthase ltmG is proposed to catalyze the first step in lolitrem biosynthesis. LtmG catalyzes a series of iterative condensations of isopentenyl diphosphate (IPP) with dimethylallyl diphosphate (DMAPP), geranyl diphosphate (GPP), and farnesyl diphosphate (FPP), to form GGPP. Condensation of indole-3-glycerol phosphate with GGPP by the prenyltransferase idtC then forms 3-geranylgeranylindole (3-GGI). The FAD-dependent monooxygenase ltmM performs epoxidation of 3-GGI to yield 13,14-epoxy-3-GGI. The terpene cyclase ltmB then produces emindole SB via cyclization of 13,14-epoxy-3-GGI which is further epoxidated by ltmM to yield 30,40-epoxyemindole SB. The terpene cyclase ltmS then catalyzes tetrahydropyran (THP) ring formation to form paspaline. The cytochrome P450 monooxygenases ltmQ and ltmP can sequentially oxidize paspaline to terpendole E and terpendole F. Alternatively, ltmP converts paspaline to an intermediate which is oxidized by ltmQ to terpendole F. LtmF, ltmK, ltmE and ltmJ appear to be unique to the epichloe endophytes. The prenyltransferase ltmF is involved in the 27-hydroxyl-O-prenylation. The cytochrome P450 monooxygenase ltmK is required for the oxidative acetal ring formation. The multi-functional prenyltransferase ltmE is required for C20- and C21-prenylations of the indole ring of paspalanes and acts together with the cytochrome P450 monooxygenase ltmJ to yield lolitremanes by multiple oxidations and ring closures. The stereoisomer pairs of lolitriol and lolitrem N or lolitrem B and lolitrem F may be attributed to variations in the way in which ring closure can occur under the action of ltmJ. While the major product of this pathway is lolitrem B, the prenyl transferases and cytochrome P450 monooxygenases identified in this pathway have a remarkable versatility in their regio- and stereo-specificities to generate a diverse range of metabolites that are products of a metabolic grid rather than a linear pathway (Probable).
  Evidence for the pathway: experimental (PMID:22750140)
Member: Cytochrome P450 monooxygenase ltmQ, gene ltmQ, UniProt Q15FB4, EC 1.-.-.-
  Cofactors: heme
  Location: Membrane; Single-pass membrane protein
  Function: Cytochrome P450 monooxygenase; part of the gene clusters that mediates the biosynthesis of lolitrems, indole-diterpene mycotoxins that are potent tremorgens in mammals, and are synthesized by clavicipitaceous fungal endophytes in association with their grass hosts (PubMed:15991026, PubMed:16765617, PubMed:22750140). Within the pathway, the cytochrome P450 monooxygenases ltmQ and ltmP can sequentially oxidize paspaline to terpendole E and terpendole F. Alternatively, ltmP converts paspaline to an intermediate which is oxidized by ltmQ to terpendole F (PubMed:22750140). The geranylgeranyl diphosphate (GGPP) synthase ltmG is proposed to catalyze the first step in lolitrem biosynthesis. LtmG catalyzes a series of iterative condensations of isopentenyl diphosphate (IPP) with dimethylallyl diphosphate (DMAPP), geranyl diphosphate (GPP), and farnesyl diphosphate (FPP), to form GGPP. Condensation of indole-3-glycerol phosphate with GGPP by the prenyltransferase idtC then forms 3-geranylgeranylindole (3-GGI). The FAD-dependent monooxygenase ltmM performs epoxidation of 3-GGI to yield 13,14-epoxy-3-GGI. The terpene cyclase ltmB then produces emindole SB via cyclization of 13,14-epoxy-3-GGI which is further epoxidated by ltmM to yield 30,40-epoxyemindole SB. The terpene cyclase ltmS then catalyzes tetrahydropyran (THP) ring formation to form paspaline. The cytochrome P450 monooxygenases ltmQ and ltmP can sequentially oxidize paspaline to terpendole E and terpendole F. Alternatively, ltmP converts paspaline to an intermediate which is oxidized by ltmQ to terpendole F. LtmF, ltmK, ltmE and ltmJ appear to be unique to the epichloe endophytes. The prenyltransferase ltmF is involved in the 27-hydroxyl-O-prenylation. The cytochrome P450 monooxygenase ltmK is required for the oxidative acetal ring formation. The multi-functional prenyltransferase ltmE is required for C20- and C21-prenylations of the indole ring of paspalanes and acts together with the cytochrome P450 monooxygenase ltmJ to yield lolitremanes by multiple oxidations and ring closures. The stereoisomer pairs of lolitriol and lolitrem N or lolitrem B and lolitrem F may be attributed to variations in the way in which ring closure can occur under the action of ltmJ. While the major product of this pathway is lolitrem B, the prenyl transferases and cytochrome P450 monooxygenases identified in this pathway have a remarkable versatility in their regio- and stereo-specificities to generate a diverse range of metabolites that are products of a metabolic grid rather than a linear pathway (Probable).
  Evidence for the pathway: experimental (PMID:22750140)
